iAM_Pc455: Transport
Organism: Plasmodium cynomolgi strain B
117 reactions and 34 genes.
The model file names no subsystems; reactions are grouped by the subsystem or pathway that their identifiers have in BiGG, VMH, KEGG or MetaCyc, so a group may be only a fragment of its pathway.

1. ADP/ATP transporter
   ADP [extracellular space] + ATP [cytosol] ⇌ ADP [cytosol] + ATP [extracellular space]
   Genes: PCYB_081410 or PCYB_063100

2. ATP transporter,apicoplast
   ATP [cytosol] ⇌ ATP [chloroplast]

3. Calciumtransportin/outvia proton antiporter(mitochondrial)
   Calcium [mitochondria] + H+ [cytosol] ⇌ Calcium [cytosol] + H+ [mitochondria]
   Genes: PCYB_115290

4. Calcium efflux  via ABC system, EC 3.6.3.8
   ATP [cytosol] + Calcium [cytosol] + H2O [cytosol] → ADP [cytosol] + Calcium [extracellular space] + H+ [cytosol] + Phosphate [cytosol]
   Genes: PCYB_021770 or PCYB_132060

5. Calcium transport inout via proton antiporter
   Calcium [cytosol] + H+ [extracellular space] ⇌ Calcium [extracellular space] + H+ [cytosol]
   Genes: PCYB_115290

6. Citrate/fumaratetransporter
   Citrate [mitochondria] + Fumarate [cytosol] ⇌ Citrate [cytosol] + Fumarate [mitochondria]
   Genes: PCYB_144950

7. Cobalt (Co+2) transport via diffusion (extracellular to cytoplasm)
   Co2+ [cytosol] ⇌ Co2+ [extracellular space]
   Genes: PCYB_092640 or PCYB_133100

8. Ubiquinol-8cytochromecreductase,ComplexIII
   2 Ferricytochrome c [mitochondria] + 2 H+ [mitochondria] + Menaquinol4 [mitochondria] → 2 Ferrocytochrome C [mitochondria] + 4 H+ [cytosol] + Menaquinone4 [mitochondria]
   Genes: PCYB_101860 and PCYB_133170 and PCYB_074100 and PCYB_082210 and PCYB_125240 and PCYB_127570

9. Menaquinone-4 transport,mitochondrial
   Menaquinone4 [cytosol] ⇌ Menaquinone4 [mitochondria]

10. Ubiquinol-8cytochromecreductase,ComplexIII
   2 Ferricytochrome c [mitochondria] + 2 H+ [mitochondria] + Ubiquinol-8 [mitochondria] → 2 Ferrocytochrome C [mitochondria] + 4 H+ [cytosol] + Ubiquinone-8 [mitochondria]
   Genes: PCYB_101860 and PCYB_133170 and PCYB_074100 and PCYB_082210 and PCYB_125240 and PCYB_127570

11. Folate transport via proton simport
   Folate [extracellular space] + H+ [extracellular space] ⇌ Folate [cytosol] + H+ [cytosol]
   Genes: (PCYB_051270 or PCYB_092260) or (PCYB_051270 or PCYB_092260)

12. Formate transport in via proton symport
   Formate [extracellular space] + H+ [extracellular space] ⇌ Formate [cytosol] + H+ [cytosol]
   Genes: PCYB_083310

13. Glucosaminyl-acylphosphatidylinositolERflippase(C18:0,C18:1,C16:0)
   Glucosaminyl-acylphosphatidyl inositol(plasmodium,C18:0,C18:1,inositol-C16:0) [cytosol] → Glucosaminyl-acylphosphatidyl inositol(plasmodium,C18:0,C18:1,inositol-C16:0) [endoplasmic reticulum]

14. L-glutamatetransport via diffusion
   L-Glutamate [cytosol] ⇌ L-Glutamate [extracellular space]
   Genes: PCYB_112850 or PCYB_131700 or PCYB_145700 or PCYB_042030 or PCYB_102620 or PCYB_093850

15. XOLESte
   (chole)sterol ester [cytosol] → (chole)sterol ester [extracellular space]

16. L-glutamatetransport,apicoplast
   L-Glutamate [cytosol] ⇌ L-Glutamate [chloroplast]

17. Glyceroltransport
   Glycerol [cytosol] ⇌ Glycerol [chloroplast]

18. Glycinetransport viafacilitateddiffusion
   Glycine [chloroplast] ⇌ Glycine [cytosol]

19. Hemoglobintransport,lysosome
   Hemoglobin [extracellular space] → Hemoglobin [lysosome]

20. H transporter,by diffusiontoapicoplast
   H+ [cytosol] ⇌ H+ [chloroplast]

21. Potassium transport via uniport (facilitated diffusion)
   Potassium [extracellular space] ⇌ Potassium [cytosol]
   Genes: PCYB_124950

22. Lipoate transport
   Lipoate [extracellular space] ⇌ Lipoate [cytosol]

23. Lipoate transport(mitochondrial)
   Lipoate [cytosol] ⇌ Lipoate [mitochondria]

24. L-serine transport,apicoplast
   L-Serine [cytosol] ⇌ L-Serine [chloroplast]

25. Orotate mitochondiral transport
   Orotate [cytosol] ⇌ Orotate [mitochondria]
   Genes: PCYB_132670

26. Pcholpf160160tg
   Phosphatidyl choline(plasmodium,C16:0,C16:0) [cytosol] ⇌ Phosphatidyl choline(plasmodium,C16:0,C16:0) [golgi apparatus]

27. Pcholpf160181tg
   Phosphatidyl choline(plasmodium,C16:0,C18:1) [cytosol] ⇌ Phosphatidyl choline(plasmodium,C16:0,C18:1) [golgi apparatus]

28. Pcholpf160182tg
   Phosphatidyl choline(plasmodium,C16:0,C18:2) [cytosol] ⇌ Phosphatidyl choline(plasmodium,C16:0,C18:2) [golgi apparatus]

29. Pcholpf181181tg
   Phosphatidyl choline(plasmodium,C18:1,C18:1) [cytosol] ⇌ Phosphatidyl choline(plasmodium,C18:1,C18:1) [golgi apparatus]

30. Pcholpf181182tg
   Phosphatidyl choline(plasmodium,C18:1,C18:2) [cytosol] ⇌ Phosphatidyl choline(plasmodium,C18:1,C18:2) [golgi apparatus]

31. Pcholpf182182tg
   Phosphatidyl choline(plasmodium,C18:2,C18:2) [cytosol] ⇌ Phosphatidyl choline(plasmodium,C18:2,C18:2) [golgi apparatus]

32. Dagpf160180tg
   Diacylglycerol(plasmodium,C16:0,C18:0) [cytosol] ⇌ Diacylglycerol(plasmodium,C16:0,C18:0) [golgi apparatus]

33. Dagpf160204tg
   Diacylglycerol(plasmodium,C16:0,C20:4) [cytosol] ⇌ Diacylglycerol(plasmodium,C16:0,C20:4) [golgi apparatus]

34. Dagpf180160tg
   Diacylglycerol(plasmodium,C18:0,C16:0) [cytosol] ⇌ Diacylglycerol(plasmodium,C18:0,C16:0) [golgi apparatus]

35. Dagpf180180tg
   Diacylglycerol(plasmodium,C18:0,C18:0) [cytosol] ⇌ Diacylglycerol(plasmodium,C18:0,C18:0) [golgi apparatus]

36. Dagpf180181tg
   Diacylglycerol(plasmodium,C18:0,C18:1) [cytosol] ⇌ Diacylglycerol(plasmodium,C18:0,C18:1) [golgi apparatus]

37. Dagpf180182tg
   Diacylglycerol(plasmodium,C18:0,C18:2) [cytosol] ⇌ Diacylglycerol(plasmodium,C18:0,C18:2) [golgi apparatus]

38. Dagpf180204tg
   Diacylglycerol(plasmodium,C18:0,C20:4) [cytosol] ⇌ Diacylglycerol(plasmodium,C18:0,C20:4) [golgi apparatus]

39. Dagpf181160tg
   Diacylglycerol(plasmodium,C18:1,C16:0) [cytosol] ⇌ Diacylglycerol(plasmodium,C18:1,C16:0) [golgi apparatus]

40. Dagpf181180tg
   Diacylglycerol(plasmodium,C18:1,C18:0) [cytosol] ⇌ Diacylglycerol(plasmodium,C18:1,C18:0) [golgi apparatus]

41. Dagpf181204tg
   Diacylglycerol(plasmodium,C18:1,C20:4) [cytosol] ⇌ Diacylglycerol(plasmodium,C18:1,C20:4) [golgi apparatus]

42. Dagpf182160tg
   Diacylglycerol(plasmodium,C18:2,C16:0) [cytosol] ⇌ Diacylglycerol(plasmodium,C18:2,C16:0) [golgi apparatus]

43. Dagpf182180tg
   Diacylglycerol(plasmodium,C18:2,C18:0) [cytosol] ⇌ Diacylglycerol(plasmodium,C18:2,C18:0) [golgi apparatus]

44. Dagpf182181tg
   Diacylglycerol(plasmodium,C18:2,C18:1) [cytosol] ⇌ Diacylglycerol(plasmodium,C18:2,C18:1) [golgi apparatus]

45. Dagpf182204tg
   Diacylglycerol(plasmodium,C18:2,C20:4) [cytosol] ⇌ Diacylglycerol(plasmodium,C18:2,C20:4) [golgi apparatus]

46. Dagpf204160tg
   Diacylglycerol(plasmodium,C20:4,C16:0) [cytosol] ⇌ Diacylglycerol(plasmodium,C20:4,C16:0) [golgi apparatus]

47. Dagpf204180tg
   Diacylglycerol(plasmodium,C20:4,C18:0) [cytosol] ⇌ Diacylglycerol(plasmodium,C20:4,C18:0) [golgi apparatus]

48. Dagpf204181tg
   Diacylglycerol(plasmodium,C20:4,C18:1) [cytosol] ⇌ Diacylglycerol(plasmodium,C20:4,C18:1) [golgi apparatus]

49. Dagpf204182tg
   Diacylglycerol(plasmodium,C20:4,C18:2) [cytosol] ⇌ Diacylglycerol(plasmodium,C20:4,C18:2) [golgi apparatus]

50. Fatty acid transport via diffusion
   Lignoceric acid or tetracosanoicacid C24:0 [extracellular space] ⇌ Lignoceric acid or tetracosanoicacid C24:0 [cytosol]

51. Ceramide transport protein(plasmodium)
   N-(octadecanoyl)-sphing-4-enine [golgi apparatus] ⇌ N-(octadecanoyl)-sphing-4-enine [cytosol]

52. Ceramide transport protein(plasmodium)
   N-(tetracosanoyl)-sphing-4-enine [golgi apparatus] ⇌ N-(tetracosanoyl)-sphing-4-enine [cytosol]

53. Pcholpf160204tg
   Phosphatidyl choline(plasmodium,C16:0,C20:4) [cytosol] ⇌ Phosphatidyl choline(plasmodium,C16:0,C20:4) [golgi apparatus]

54. PEtransport
   Phosphatidyl ethanolamine(plasmodium,C16:0,C16:0) [endoplasmic reticulum] ⇌ Phosphatidyl ethanolamine(plasmodium,C16:0,C16:0) [cytosol]

55. PEtransport
   Phosphatidyl ethanolamine(plasmodium,C16:0,C18:1) [endoplasmic reticulum] ⇌ Phosphatidyl ethanolamine(plasmodium,C16:0,C18:1) [cytosol]

56. PEtransport
   Phosphatidyl ethanolamine(plasmodium,C16:0,C18:2) [endoplasmic reticulum] ⇌ Phosphatidyl ethanolamine(plasmodium,C16:0,C18:2) [cytosol]

57. PEtransport
   Phosphatidyl ethanolamine(plasmodium,C18:1,C18:1) [endoplasmic reticulum] ⇌ Phosphatidyl ethanolamine(plasmodium,C18:1,C18:1) [cytosol]

58. PEtransport
   Phosphatidyl ethanolamine(plasmodium,C18:1,C18:2) [endoplasmic reticulum] ⇌ Phosphatidyl ethanolamine(plasmodium,C18:1,C18:2) [cytosol]

59. PEtransport
   Phosphatidyl ethanolamine(plasmodium,C18:2,C18:2) [endoplasmic reticulum] ⇌ Phosphatidyl ethanolamine(plasmodium,C18:2,C18:2) [cytosol]

60. Dagpf160181r
   Diacylglycerol(plasmodium,C16:0,C18:1) [endoplasmic reticulum] ⇌ Diacylglycerol(plasmodium,C16:0,C18:1) [cytosol]

61. Dagpf160181tg
   Diacylglycerol(plasmodium,C16:0,C18:1) [cytosol] ⇌ Diacylglycerol(plasmodium,C16:0,C18:1) [golgi apparatus]

62. Dagpf160182r
   Diacylglycerol(plasmodium,C16:0,C18:2) [endoplasmic reticulum] ⇌ Diacylglycerol(plasmodium,C16:0,C18:2) [cytosol]

63. Dagpf160182tg
   Diacylglycerol(plasmodium,C16:0,C18:2) [cytosol] ⇌ Diacylglycerol(plasmodium,C16:0,C18:2) [golgi apparatus]

64. Dagpf181181r
   Diacylglycerol(plasmodium,C18:1,C18:1) [endoplasmic reticulum] ⇌ Diacylglycerol(plasmodium,C18:1,C18:1) [cytosol]

65. Dagpf181181tg
   Diacylglycerol(plasmodium,C18:1,C18:1) [cytosol] ⇌ Diacylglycerol(plasmodium,C18:1,C18:1) [golgi apparatus]

66. Dagpf181182r
   Diacylglycerol(plasmodium,C18:1,C18:2) [endoplasmic reticulum] ⇌ Diacylglycerol(plasmodium,C18:1,C18:2) [cytosol]

67. Dagpf181182tg
   Diacylglycerol(plasmodium,C18:1,C18:2) [cytosol] ⇌ Diacylglycerol(plasmodium,C18:1,C18:2) [golgi apparatus]

68. Dagpf182182r
   Diacylglycerol(plasmodium,C18:2,C18:2) [endoplasmic reticulum] ⇌ Diacylglycerol(plasmodium,C18:2,C18:2) [cytosol]

69. Dagpf182182tg
   Diacylglycerol(plasmodium,C18:2,C18:2) [cytosol] ⇌ Diacylglycerol(plasmodium,C18:2,C18:2) [golgi apparatus]

70. Dagpf160160r
   Diacylglycerol(plasmodium,C16:0,C16:0) [endoplasmic reticulum] ⇌ Diacylglycerol(plasmodium,C16:0,C16:0) [cytosol]

71. Dagpf160160tg
   Diacylglycerol(plasmodium,C16:0,C16:0) [cytosol] ⇌ Diacylglycerol(plasmodium,C16:0,C16:0) [golgi apparatus]

72. Phosphatidyl glycerol(plasmodium)transport
   Phosphatidyl glycerol(plasmodium) [cytosol] ⇌ Phosphatidyl glycerol(plasmodium) [mitochondria]

73. Lipecolic acid transport hypothetical
   L-pipecolic acid; piperidine-2-carboxylic acid [extracellular space] ⇌ L-pipecolic acid; piperidine-2-carboxylic acid [cytosol]

74. ADP transporter,apicoplast
   ADP [cytosol] ⇌ ADP [chloroplast]

75. Alpha-ketoglutarate transport(cytosol/apicoplast)
   2-Oxoglutarate [cytosol] ⇌ 2-Oxoglutarate [chloroplast]

76. Alpha-ketoglutarate transport(cytosol/mitochondria)
   2-Oxoglutarate [cytosol] ⇌ 2-Oxoglutarate [mitochondria]
   Genes: PCYB_051730

77. D-lactatetransport,apicoplast
   D-Lactate [chloroplast] ⇌ D-Lactate [cytosol]

78. Dihydroxyacetone transport via facilitated diffusion
   Dihydroxyacetone [extracellular space] ⇌ Dihydroxyacetone [cytosol]
   Genes: PCYB_093880

79. (S)-Dihydrooroatemitochondiraltransport
   (S)-Dihydroorotate [cytosol] ⇌ (S)-Dihydroorotate [mitochondria]
   Genes: PCYB_132670

80. Dihydropteroatetransport via protonsymport
   Dihydropteroate [extracellular space] + H+ [extracellular space] ⇌ Dihydropteroate [cytosol] + H+ [cytosol]
   Genes: (PCYB_051270 or PCYB_092260) or (PCYB_051270 or PCYB_092260)

81. Dolichol(11subunits)-phosphatemannoseflippase
   Dolichylphosphate(11subunits)D-mannose [cytosol] → Dolichylphosphate(11subunits)D-mannose [endoplasmic reticulum]

82. Dolichol(12subunits)-phosphatemannoseflippase
   Dolichylphosphate(12subunits)D-mannose [cytosol] → Dolichylphosphate(12subunits)D-mannose [endoplasmic reticulum]

83. Dolichol11phosphateendoplasmicreticulartransport
   Dolichol(11subunits)phosphate [cytosol] ⇌ Dolichol(11subunits)phosphate [endoplasmic reticulum]

84. Dolichol12phosphateendoplasmicreticulartransport
   Dolichol(12subunits)phosphate [cytosol] ⇌ Dolichol(12subunits)phosphate [endoplasmic reticulum]

85. Dephospho-CoAtransport,apicoplast
   Dephospho-CoA [chloroplast] ⇌ Dephospho-CoA [cytosol]

86. Ethanolaminephosphatetransport,golgi
   Ethanolamine phosphate [golgi apparatus] ⇌ Ethanolamine phosphate [cytosol]

87. Glutathionetransport,mitochondrial
   Reduced glutathione [cytosol] ⇌ Reduced glutathione [mitochondria]

88. Bicarbonateapicoplasttransport via diffusion
   Bicarbonate [cytosol] ⇌ Bicarbonate [chloroplast]

89. Magnesium transport in/out via permease (no H+)
   Magnesium [cytosol] ⇌ Magnesium [extracellular space]
   Genes: PCYB_092640 or PCYB_133100 or PCYB_141370

90. Sodium proton antiporter(H:NAis0.5)
   H+ [extracellular space] + 2 Sodium [cytosol] → H+ [cytosol] + 2 Sodium [extracellular space]
   Genes: PCYB_141300

91. Nickel transport in/out via permease(noH+)
   Nickel [cytosol] ⇌ Nickel [extracellular space]
   Genes: PCYB_092640 or PCYB_133100

92. Superoxide anion transport via diffusion(lysosome)
   Superoxide anion [cytosol] ⇌ Superoxide anion [lysosome]

93. Oxygen transport via diffusion (thylakoid)
   O2 [lysosome] ⇌ O2 [cytosol]

94. Lipid,flip-flop intracellular transport
   All-trans-Octaprenyl diphosphate [cytosol] ⇌ All-trans-Octaprenyl diphosphate [mitochondria]

95. Pyrophosphate energized proton pump, EC 3.6.1.1
   H2O [cytosol] + Diphosphate [cytosol] → H+ [extracellular space] + 2 Phosphate [cytosol]
   Genes: (PCYB_125830 or PCYB_146090) or (PCYB_125830 or PCYB_146090)

96. Inorganic diphosphatase(oneprotontranslocation)
   H2O [cytosol] + Diphosphate [cytosol] → H+ [lysosome] + 2 Phosphate [cytosol]
   Genes: PCYB_125830 or PCYB_146090

97. CYSTGLUex
   L-Cysteate [extracellular space] + L-Glutamate [cytosol] → L-Cysteate [cytosol] + L-Glutamate [extracellular space]
   Genes: PCYB_112850 or PCYB_131700 or PCYB_145700 or PCYB_042030 or PCYB_102620 or PCYB_093850

98. CYSTSERex
   L-Cysteate [extracellular space] + L-Serine [cytosol] → L-Cysteate [cytosol] + L-Serine [extracellular space]
   Genes: PCYB_112850 or PCYB_131700 or PCYB_145700 or PCYB_042030 or PCYB_102620 or PCYB_093850

99. SUCCtmt
   Succinate [mitochondria] ⇌ Succinate [cytosol]

100. Pcholpf160160tg
   Phosphatidyl choline(plasmodium,C16:0,C18:0) [cytosol] ⇌ Phosphatidyl choline(plasmodium,C16:0,C18:0) [golgi apparatus]

101. Nitrite transport in via proton symport, reversible
   H+ [extracellular space] + Nitrite [extracellular space] ⇌ H+ [cytosol] + Nitrite [cytosol]
   Genes: PCYB_083310

102. NO2tmt
   Nitrite [mitochondria] ⇌ Nitrite [cytosol]

103. Nitrate transport in via proton symport
   H+ [extracellular space] + Nitrate [extracellular space] ⇌ H+ [cytosol] + Nitrate [cytosol]
   Genes: PCYB_083310

104. NO3tmt
   Nitrate [mitochondria] ⇌ Nitrate [cytosol]

105. Ceramide transport protein(plasmodium)
   N-(hexadecanoyl)-sphing-4-enine [golgi apparatus] ⇌ N-(hexadecanoyl)-sphing-4-enine [cytosol]

106. Hydrogen peroxide apicoplast transport via diffusion needed for activity of thioredoxins
   Hydrogen peroxide [cytosol] ⇌ Hydrogen peroxide [chloroplast]

107. 1-deoxy-D-xylulose5-phosphate apicoplast transport
   1-deoxy-D-xylulose 5-phosphate [cytosol] ⇌ 1-deoxy-D-xylulose 5-phosphate [chloroplast]

108. MNXR68734
   4-Hydroxy-benzyl alcohol [extracellular space] ⇌ 4-Hydroxy-benzyl alcohol [cytosol]

109. N-Acetyl-D-glucosamine transport(via diffusion)
   N-Acetyl-D-glucosamine [cytosol] ⇌ N-Acetyl-D-glucosamine [extracellular space]

110. Dagpf204204tg
   Diacylglycerol(plasmodium,C20:4,C20:4) [cytosol] ⇌ Diacylglycerol(plasmodium,C20:4,C20:4) [golgi apparatus]

111. Htl
   H+ [lysosome] ⇌ H+ [cytosol]

112. 10-Formyltetrahydrofolateapicoplast transport
   10-Formyltetrahydrofolate [cytosol] ⇌ 10-Formyltetrahydrofolate [chloroplast]

113. 4-Aminobenzoate transport via symport
   4-Aminobenzoate [extracellular space] + H+ [extracellular space] ⇌ 4-Aminobenzoate [cytosol] + H+ [cytosol]
   Genes: (PCYB_051270 or PCYB_092260) or (PCYB_051270 or PCYB_092260)

114. 4-amino-5-hydroxymethyl-2-methylpyrimidine transport
   4-Amino-5-hydroxymethyl-2-methylpyrimidine [extracellular space] ⇌ 4-Amino-5-hydroxymethyl-2-methylpyrimidine [cytosol]

115. 5-Aminolevulinate apicoplast transport
   5-Amino-4-oxopentanoate [cytosol] ⇌ 5-Amino-4-oxopentanoate [chloroplast]

116. Copper(Cu+2)transport via diffusion(extracelulartocytosol)
   Copper [extracellular space] ⇌ Copper [cytosol]
   Genes: PCYB_127610 or PCYB_133540

117. Copper export via ATPase, EC 3.6.3.4
   ATP [cytosol] + Copper [cytosol] + H2O [cytosol] → ADP [cytosol] + Copper [extracellular space] + H+ [cytosol] + Phosphate [cytosol]
   Genes: PCYB_071270

Genes: PCYB_081410, PCYB_063100, PCYB_021770, PCYB_132060, PCYB_115290, PCYB_144950, PCYB_092640, PCYB_133100, PCYB_127610, PCYB_133540, PCYB_101860, PCYB_133170, PCYB_074100, PCYB_082210, PCYB_125240, PCYB_127570, PCYB_051270, PCYB_092260, PCYB_083310, PCYB_112850, PCYB_131700, PCYB_145700, PCYB_042030, PCYB_102620, PCYB_093850, PCYB_124950, PCYB_132670, PCYB_051730, PCYB_093880, PCYB_141370, PCYB_141300, PCYB_125830, PCYB_146090, PCYB_071270